proto-oncogene tyrosine-protein kinase YRK
KEGG ortholog K17511
Symbol: YRK
EC: 2.7.10.2

[Functional classification]
  KEGG Orthology (KO) > Brite Hierarchies > Protein families: metabolism > Protein kinases
  KEGG Orthology (KO) > Brite Hierarchies > Protein families: genetic information processing > Membrane trafficking
  Enzymes > 2. Transferases > 2.7  Transferring phosphorus-containing groups > 2.7.10  Protein-tyrosine kinases > 2.7.10.2  non-specific protein-tyrosine kinase
  Protein kinases > Non-receptor tyrosine kinases > SRC family
  Membrane trafficking > Exocytosis > Calcium ion-dependent exocytosis > Kinases and associated proteins

[Genes in model organisms]
  Danio rerio (zebrafish): yrk

[Cross-references]
  GO: 0004715

[References]
  Martins-Green M et al. Tissue specific expression of Yrk kinase: implications for differentiation and inflammation. Int J Biochem Cell Biol 32:351-64 (2000) PMID:10716632
